Regulation of SMN2 gene expression in SMA
Molecular Mechanisms of Neurodegeneration in Spinal Muscular Atrophy. Saif Ahmad, et al. J Exp Neurosci. 2016;10:39-49. PMC4807884, F1

Mechanisms of regulation of SMN2 gene expression in SMA. SMA is caused by low levels of SMN protein translated from full-length transcripts (5%–10%) generated from the SMN2 gene. Increase in the transcription of SMN2 gene generates higher levels of full-length SMN protein. Signaling pathways identified in SMA that may regulate expression of the SMN2 gene are presented. The MEK/ERK/ELK-1 pathway is activated in SMA and negatively regulates SMN2 expression. Inhibition of ERK pathway in vivo in SMA mice using MEK inhibitor (U0126) results in the upregulation of SMN2 expression by the activation of the PI3K/AKT/CREB pathway. Treatment with NMDA also results in the activation of the AKT/CREB pathway that results in the upregulation of SMN2 expression. The activation of JAK2/STAT5 pathway in vivo by treatment with peptide hormone PRL results in an increase in SMN levels in SMA mice. Solid up arrows (red box) show increase in phosphorylation and dotted down arrows (yellow box) show decrease in phosphorylation.

Candidate Homo sapiens genes, from OCR of the figure and alias matching: MICE, SMN2, PRLR, JAK2
